EC 4.3.1.14: 3-Aminobutyryl-CoA ammonia-lyase (BRENDA)
Reaction: L-3-aminobutyryl-CoA = crotonoyl-CoA + NH3
Class: Lyases > Carbon-nitrogen lyases > Ammonia-lyases
Synonyms: L-3-Aminobutyryl-CoA deaminase, Ammonia lyase, L-3-aminobutyryl coenzyme A, L-3-Aminobutyryl coenzyme A deaminase, 3-aminobutyryl-CoA ammonia lyase, Kal
KEGG pathways: Lysine degradation
MetaCyc pathways: L-lysine fermentation to acetate and butanoate

Barker, H.A.; Kahn, J.M.; Hedrick, L. Pathway of lysine degradation in Fusobacterium nucleatum (1982), J. Bacteriol., 152, 201-207.
Organisms: Fusobacterium nucleatum
Protein: ATCC 25586
Natural substrates and products: enzyme is involved in the pathway of Lys degradation
Substrates and products: L-3-Aminobutanoyl-CoA -> Crotonyl-CoA + NH3

Barker, H.A.; Kahn, J.M.; Chew, S. Enzymes involved in 3,5-diaminohexanoate degradation by Brevibacterium sp. (1980), J. Bacteriol., 143, 1165-1170.
Organisms: Brevibacterium sp., Brevibacterium sp. L5
Natural substrates and products: enzyme is induced by growth on 3,5-diaminohexanoate [Brevibacterium sp., Brevibacterium sp. L5]
Substrates and products: L-3-Aminobutanoyl-CoA -> Crotonyl-CoA + NH3 [Brevibacterium sp., Brevibacterium sp. L5]
Purification: partial [Brevibacterium sp.]

Jeng, I.M.; Barker, H.A. Purification and properties of L-3-aminobutyryl coenzyme A deaminase from a lysine-fermenting Clostridium (1974), J. Biol. Chem., 249, 6578-6584.
Organisms: Clostridium sp., Clostridium sp. SB4
Protein: SB4 [Clostridium sp., Clostridium sp. SB4]
Natural substrates and products: enzyme is involved in the pathway of Lys degradation [Clostridium sp., Clostridium sp. SB4]
Substrates and products: crotonoyl-CoA + NH3 -> L-3-aminobutyryl-CoA (NH3 in form of NH4Cl) [Clostridium sp.]; Crotonyl pantetheine + NH3 -> Aminobutanoylpantetheine (aminated 100% as fast as crotonyl-CoA) [Clostridium sp., Clostridium sp. SB4]; Crotonyl-CoA + hydroxylamine -> CoA + 3-methyl-5-isoxazolidinone [Clostridium sp., Clostridium sp. SB4]; L-3-Aminobutanoyl-CoA -> Crotonyl-CoA + NH3 (r) [Clostridium sp., Clostridium sp. SB4]; L-3-Aminobutanoyl-CoA -> Crotonyl-CoA + NH3 (only active with the L-isomer) [Clostridium sp., Clostridium sp. SB4]; L-3-aminobutyryl-CoA -> crotonoyl-CoA + NH3 [Clostridium sp.]
Inhibitors (-): 6,6'-Dithiodinicotinic acid [Clostridium sp.]; CaCl2 (2 mM, 28% inhibition) [Clostridium sp.]; iodoacetamide (crotonyl-CoA protects) [Clostridium sp.]; KCl (400 mM, 32% inhibition) [Clostridium sp.]; MgCl2 (2 mM, 22% inhibition) [Clostridium sp.]; MgSO4 (2 mM, 22% inhibition) [Clostridium sp.]; NaCl (400 mM, 34% inhibition) [Clostridium sp.]; NEM [Clostridium sp.]; PCMB [Clostridium sp.]
KM: 0.03 mM for L-3-aminobutyryl-CoA [Clostridium sp.]; 0.045 mM for crotonyl-CoA [Clostridium sp.]; 0.07 mM for NH3 (with crotonyl-CoA as cosubstrate) [Clostridium sp.]
Specific activity: 0.37 µmol/min/mg [Clostridium sp.]
Molecular weight: 64000 Da (gel filtration) [Clostridium sp.]
pH optimum: 9.2 (amination) [Clostridium sp.]; 9.7 (deamination) [Clostridium sp.]
Thermal stability: 37 °C (pH 6.8, half-life: 7.5 h, 0.05 mg of protein per ml) [Clostridium sp.]
Storage: -20°C, 3 mg/ml enzyme concentration, 4% loss of activity in 3 months [Clostridium sp.]

Kreimeyer, A.; Perret, A.; Lechaplais, C.; Vallenet, D.; Medigue, C.; Salanoubat, M.; Weissenbach, J. Identification of the last unknown genes in the fermentation pathway of lysine (2007), J. Biol. Chem., 282, 7191-7197.
Organisms: Anaerobic bacteria
Protein: environmental sample obtained from anaerobic digesters, putative lysine-fermenting bacteria like Fusobacterium nucleatum subsp. nucleatum, Fusobacterium nucleatum subsp. vincentii, Thermoanaerobacter tengcongensis, Porphyromonas gingivalis, Alkaliphilus metalliredigenes, Myxococcus xanthus, Anaeromyxobacter dehlogenans, Clostridium sp., Rhodoferax ferrireducens, Symbiobacterium thermophilum, Nocarioides, Janibacter sp.
Substrates and products: L-3-Aminobutanoyl-CoA <=> Crotonyl-CoA + NH3
KM: 55 mM for crotonyl-CoA
Molecular weight: 17000 Da (SDS-PAGE)
Cloning: in Escherichia coli
Purification: of the recombinant proteins by HiPrep 26/10 desalting column chromatography
Application: biotechnology (lysine fermentation pathway)
Names used: 3-aminobutyryl-CoA ammonia lyase; Kal